# References for The Autophagy-related Phagophore-formation Transporter (APT) Family (TC 9.A.15)

Abe-Hatano, C., K. Inoue, E. Takeshita, Y. Kawai, K. Tokunaga, and Y.I. Goto. (2024). variants as a major cause for a clinically variable intellectual disability syndrome from early infancy in females. J Med Genet 61: 1119-1122.
Backues, S.K., D.P. Orban, A. Bernard, K. Singh, Y. Cao, and D.J. Klionsky. (2015). Atg23 and Atg27 act at the early stages of Atg9 trafficking in S. cerevisiae. Traffic 16: 172-190.
Baeta, T., K. Giandoreggio-Barranco, I. Ayala, E.C.C.M. Moura, P. Sperandeo, A. Polissi, J.P. Simorre, and C. Laguri. (2021). The lipopolysaccharide transporter complex LptBFG also displays adenylate kinase activity in vitro dependent on binding partners LptC/LptA. J. Biol. Chem. 101313. [Epub: Ahead of Print]
Bel, S., M. Pendse, Y. Wang, Y. Li, K.A. Ruhn, B. Hassell, T. Leal, S.E. Winter, R.J. Xavier, and L.V. Hooper. (2017). Paneth cells secrete lysozyme via secretory autophagy during bacterial infection of the intestine. Science 357: 1047-1052.
Coudevylle, N., B. Banaś, V. Baumann, M. Schuschnig, A. Zawadzka-Kazimierczuk, W. Koźmiński, and S. Martens. (2022). Mechanism of Atg9 recruitment by Atg11 in the cytoplasm-to-vacuole targeting pathway. J. Biol. Chem. 298: 101573. [Epub: Ahead of Print]
Dowdell, A.S., I.M. Cartwright, M.S. Goldberg, R. Kostelecky, T. Ross, N. Welch, L.E. Glover, and S.P. Colgan. (2020). The HIF target ATG9A is essential for epithelial barrier function and tight junction biogenesis. Mol. Biol. Cell 31: 2249-2258.
Feng, Y., S.K. Backues, M. Baba, J.M. Heo, J.W. Harper, and D.J. Klionsky. (2016). Phosphorylation of Atg9 regulates movement to the phagophore assembly site and the rate of autophagosome formation. Autophagy 12: 648-658.
Geng, J. and D.J. Klionsky. (2008). The Atg8 and Atg12 ubiquitin-like conjugation systems in macroautophagy. 'Protein modifications: beyond the usual suspects' review series. EMBO Rep 9: 859-864.
Geng, J., M. Baba, U. Nair, and D.J. Klionsky. (2008). Quantitative analysis of autophagy-related protein stoichiometry by fluorescence microscopy. J. Cell Biol. 182: 129-140.
Guardia, C.M., A. Jain, R. Mattera, A. Friefeld, Y. Li, and J.S. Bonifacino. (2021). RUSC2 and WDR47 oppositely regulate kinesin-1-dependent distribution of ATG9A to the cell periphery. Mol. Biol. Cell 32: ar25.
Guardia, C.M., E.T. Christenson, W. Zhou, X.F. Tan, T. Lian, J.D. Faraldo-Gómez, J.S. Bonifacino, J. Jiang, and A. Banerjee. (2020). The structure of human ATG9A and its interplay with the lipid bilayer. Autophagy 1-2. [Epub: Ahead of Print]
Guardia, C.M., X.F. Tan, T. Lian, M.S. Rana, W. Zhou, E.T. Christenson, A.J. Lowry, J.D. Faraldo-Gómez, J.S. Bonifacino, J. Jiang, and A. Banerjee. (2020). Structure of Human ATG9A, the Only Transmembrane Protein of the Core Autophagy Machinery. Cell Rep 31: 107837.
He, C., M. Baba, Y. Cao, and D.J. Klionsky. (2008). Self-interaction is critical for Atg9 transport and function at the phagophore assembly site during autophagy. Mol. Biol. Cell 19: 5506-5516.
He, P., Z. Peng, Y. Luo, L. Wang, P. Yu, W. Deng, Y. An, T. Shi, and D. Ma. (2009). High-throughput functional screening for autophagy-related genes and identification of TM9SF1 as an autophagosome-inducing gene. Autophagy 5: 52-60.
Kiss, V., A. Jipa, K. Varga, S. Takáts, T. Maruzs, P. Lőrincz, Z. Simon-Vecsei, S. Szikora, I. Földi, C. Bajusz, D. Tóth, P. Vilmos, I. Gáspár, P. Ronchi, J. Mihály, and G. Juhász. (2020). Drosophila Atg9 regulates the actin cytoskeleton via interactions with profilin and Ena. Cell Death Differ 27: 1677-1692.
Kurusu, T. and K. Kuchitsu. (2017). Autophagy, programmed cell death and reactive oxygen species in sexual reproduction in plants. J Plant Res 130: 491-499.
Liang, Y. (2023). Phagophore-lysosome/vacuole fusion in mutant yeast and mammalian cells. Autophagy 19: 2595-2600.
Liu, L., Y. Tang, Z. Zhou, Y. Huang, R. Zhang, H. Lyu, S. Xiao, D. Guo, D.W. Ali, M. Michalak, X.Z. Chen, C. Zhou, and J. Tang. (2023). Membrane Curvature: The Inseparable Companion of Autophagy. Cells 12:.
Liu, Q., J. Hu, X. Li, H. Gao, D. Kong, and M. Jin. (2025). Glutamine transporter inhibitor enhances the sensitivity of NSCLC to trametinib through GSDME-dependent pyroptosis. Biochem Pharmacol 233: 116796.
Lv, X., X. Pu, G. Qin, T. Zhu, and H. Lin. (2014). The roles of autophagy in development and stress responses in Arabidopsis thaliana. Apoptosis 19: 905-921.
Matoba, K., T. Kotani, A. Tsutsumi, T. Tsuji, T. Mori, D. Noshiro, Y. Sugita, N. Nomura, S. Iwata, Y. Ohsumi, T. Fujimoto, H. Nakatogawa, M. Kikkawa, and N.N. Noda. (2020). Atg9 is a lipid scramblase that mediates autophagosomal membrane expansion. Nat Struct Mol Biol. [Epub: Ahead of Print]
Mattera, R., R. De Pace, and J.S. Bonifacino. (2022). The adaptor protein chaperone AAGAB stabilizes AP-4 complex subunits. Mol. Biol. Cell 33: ar109.
Munakata, N. and D.J. Klionsky. (2010). "Autophagy suite": Atg9 cycling in the cytoplasm to vacuole targeting pathway. Autophagy 6: 679-685.
Nakao, H. and M. Nakano. (2022). Flip-Flop Promotion Mechanisms by Model Transmembrane Peptides. Chem Pharm Bull (Tokyo) 70: 519-523.
Orii, M., T. Tsuji, Y. Ogasawara, and T. Fujimoto. (2021). Transmembrane phospholipid translocation mediated by Atg9 is involved in autophagosome formation. J. Cell Biol. 220:.
Samperna, S., M. Masi, M. Vurro, A. Evidente, and M. Marra. (2022). Cyclopaldic Acid, the Main Phytotoxic Metabolite of , Induces Programmed Cell Death and Autophagy in. Toxins (Basel) 14:.
Sawa-Makarska, J., V. Baumann, N. Coudevylle, S. von Bülow, V. Nogellova, C. Abert, M. Schuschnig, M. Graef, G. Hummer, and S. Martens. (2020). Reconstitution of autophagosome nucleation defines Atg9 vesicles as seeds for membrane formation. Science 369:.
Suzuki, S.W. and S.D. Emr. (2018). Membrane protein recycling from the vacuole/lysosome membrane. J. Cell Biol. 217: 1623-1632.
Umemiya, R., T. Matsuo, T. Hatta, S. Sakakibara, D. Boldbaatar, and K. Fujisaki. (2007). Cloning and characterization of an autophagy-related gene, ATG12, from the three-host tick Haemaphysalis longicornis. Insect Biochem Mol Biol 37: 975-984.
Xie, Z. and D.J. Klionsky. (2007). Autophagosome formation: core machinery and adaptations. Nat. Cell Biol. 9: 1102-1109.
Yen, W.L., J.E. Legakis, U. Nair, and D.J. Klionsky. (2007). Atg27 is required for autophagy-dependent cycling of Atg9. Mol. Biol. Cell 18: 581-593.
Zeng, X.W., C.C. Liu, N. Han, H.W. Bian, and M.Y. Zhu. (2016). Progress on the autophagic regulators and receptors in plants. Yi Chuan 38: 644-650.